Organism: Comamonadaceae
Source: RegPrecise 3
Regulator type: Transcription factor
Regulation mode: repressor
Genomes: Acidovorax avenae subsp. citrulli AAC00-1 (6 genes); Variovorax paradoxus S110 (6 genes)
Most common sites: AAGCGCAAACGTTTGCGCAA, ATTAGCAAACGTTTGCGCAA

Regulated gene orthologs, most conserved first:
- rbsB (Ribose ABC transport system, periplasmic ribose-binding protein RbsB (TC 3.A.1.2.1)): 2 of 2 genomes (Aave_4196, Vapar_4636)
- rbsA (Ribose ABC transport system, ATP-binding protein RbsA (TC 3.A.1.2.1)): 2 of 2 genomes (Aave_4197, Vapar_4637)
- rbsC (Ribose ABC transport system, permease protein RbsC (TC 3.A.1.2.1)): 2 of 2 genomes (Aave_4198, Vapar_4638)
- rbsR (Transcriptional repressor of ribose utilization, LacI family): 2 of 2 genomes (Aave_4199, Vapar_4639)
- rbsK (Ribokinase (EC 2.7.1.15)): 2 of 2 genomes (Aave_4200, Vapar_4640)
- rbsD (D-ribose pyranase (D-ribose mutarotase) (EC 5.5.1.n1)): 2 of 2 genomes (Aave_4201, Vapar_4641)

Regulog: RbsR - Comamonadaceae
Biological process: Ribose utilization
Effector: Ribose
Regulator family: LacI
